MNXR113036: malonyl-CoA:benzoyl-CoA malonyltransferase (cyclizing)

Reaction: 3 malonyl-CoA (MNXM1106093) + benzoyl-CoA (MNXM1363941) + 3 H(+) (MNXM1) = 4 CO2 (MNXM13) + biphenyl-3,5-diol (MNXM4981) + 4 CoA (MNXM727276)
Mass and charge balanced.
EC numbers: 2.3.1.177 (3,5-dihydroxybiphenyl synthase)

The same reaction in each source database:
- KEGG R09621 (malonyl-CoA:benzoyl-CoA malonyltransferase (cyclizing)): 3 Malonyl-CoA + Benzoyl-CoA <=> 4 CoA + 3,5-Dihydroxybiphenyl + 4 CO2
- MetaCyc 2.3.1.177-RXN: benzoyl-CoA + 3 malonyl-CoA + 3 H+ => 3,5-dihydroxybiphenyl + 4 coenzyme A + 4 CO2
- Rhea 22292: benzoyl-CoA + 3 malonyl-CoA + 3 H(+) = biphenyl-3,5-diol + 4 CO2 + 4 CoA
- SABIO-RK 14119: 3 Malonyl-CoA + Benzoyl-CoA = 4 Coenzyme A + 4 CO2 + 3,5-Dihydroxybiphenyl
- ModelSEED rxn16463 (malonyl-CoA:benzoyl-CoA malonyltransferase (cyclizing); BIS; R09621; biphenyl synthase; malonyl-CoA:benzoyl-CoA malonyltransferase): 3 H+ + 3 Malonyl-CoA + Benzoyl-CoA = 4 CoA + 4 CO2 + 3,5-Dihydroxybiphenyl
